MYB: innate immunity interactions
Curated in InnateDB. Organism: Homo sapiens.

LEF1 physically associates with MYB (physical association). anti bait coimmunoprecipitation, T cell, T-lymphocyte cell line, PMID 21795403
MYB physically associates with BCL2 promoter (physical association; BCL2 DNA). chromatin immunoprecipitation assay, T cell, T-lymphocyte cell line, PMID 21795403
MYB physically associates with BIRC5 promoter (physical association; BIRC5 DNA). chromatin immunoprecipitation assay, T cell, T-lymphocyte cell line, PMID 21795403
MYB physically associates with GFI1 promoter (physical association; GFI1 DNA). chromatin immunoprecipitation assay, monocyte, histiocytic lymphoma cell, PMID 24121275
MYB physically associates with MPO promoter (physical association). chromatin immunoprecipitation assay, monocyte, histiocytic lymphoma cell, PMID 24121275